Regulated entity: HPD
Type: protein
Organism: Homo sapiens
Identifier: P32754
Protein name: 4-hydroxyphenylpyruvate dioxygenase

Curated causal relations that act on it:
1. TTC36 (Tetratricopeptide repeat protein 36) stabilizes HPD by binding.
  Evidence (PMID 31537781; Mus musculus, hippocampal cell line): Decreased expression of 4-hydroxyphenylpyruvic acid dioxygenase (HPD), a key enzyme for tyrosine metabolism, is a cause of human tyrosinemia. However, the regulation of HPD expression remains largely unknown. Here, we demonstrate that molecular chaperone TTC36, which is highly expressed in liver, is associated with HPD and reduces the binding of protein kinase STK33 to HPD, thereby inhibiting STK33-mediated HPD T382 phosphorylation. The reduction of HPD T382 phosphorylation results in impaired recruitment of FHA domain-containing PELI1 and PELI1-mediated HPD polyubiquitylation and degradation.
2. STK33 (Serine/threonine-protein kinase 33) destabilizes HPD by phosphorylation at Thr382 (QNLRGNLtNMETNGV).
  Evidence (PMID 31537781; Mus musculus, hippocampal cell line): Decreased expression of 4-hydroxyphenylpyruvic acid dioxygenase (HPD), a key enzyme for tyrosine metabolism, is a cause of human tyrosinemia. However, the regulation of HPD expression remains largely unknown. Here, we demonstrate that molecular chaperone TTC36, which is highly expressed in liver, is associated with HPD and reduces the binding of protein kinase STK33 to HPD, thereby inhibiting STK33-mediated HPD T382 phosphorylation. The reduction of HPD T382 phosphorylation results in impaired recruitment of FHA domain-containing PELI1 and PELI1-mediated HPD polyubiquitylation and degradation.
3. PELI1 (E3 ubiquitin-protein ligase pellino homolog 1) destabilizes HPD by ubiquitination.
  Evidence (PMID 31537781; Mus musculus, hippocampal cell line): Decreased expression of 4-hydroxyphenylpyruvic acid dioxygenase (HPD), a key enzyme for tyrosine metabolism, is a cause of human tyrosinemia. However, the regulation of HPD expression remains largely unknown. Here, we demonstrate that molecular chaperone TTC36, which is highly expressed in liver, is associated with HPD and reduces the binding of protein kinase STK33 to HPD, thereby inhibiting STK33-mediated HPD T382 phosphorylation. The reduction of HPD T382 phosphorylation results in impaired recruitment of FHA domain-containing PELI1 and PELI1-mediated HPD polyubiquitylation and degradation.